Organism: Ignicoccus hospitalis (strain KIN4/I / DSM 18386 / JCM 14125)

Sub-pathway: UDP from UMP (UMPK route)
Step 1 of 1: Uridylate kinase, gene pyrH (Igni_0733), UniProt A8AAG3, EC 2.7.4.22
  UMP + ATP = UDP + ADP [RHEA:24400]
  Regulation: Inhibited by UTP.
  Location: Cytoplasm
  Evidence for the pathway: by sequence model

Pathway: CTP biosynthesis via de novo pathway (pyrimidine metabolism) in Ignicoccus hospitalis (strain KIN4/I / DSM 18386 / JCM 14125).
